1H-3-benzazepin-7-ol, 8-bromo-2,3,4,5-tetrahydro-3-methyl-5-phenyl-
Rattus norvegicus, Comparative Toxicogenomics Database, MeSH C044846

Effects on cell and tissue processes:
- 1H-3-benzazepin-7-ol, 8-bromo-2,3,4,5-tetrahydro-3-methyl-5-phenyl- results in increased histamine secretion mediated by immunoglobulin, in Hypothalamus, Posterior (PMID 7683115)
